Possible Homo sapiens genes, matched automatically to the figure's text: KDR, CDK1, BIRC5, BAX, CCNA2, CCNB1, RUNX1T1, TOP2A, CHEK1

Caption: The red triangle represents the KEGG pathway. The orange square represents the related targets.
Paper: The modulatory properties of Astragalus membranaceus treatment on endometrial cancer: an integrated pharmacological method. Qianqian Zhang, et al. PeerJ. 2021;9:e11995. PMC8395571, F7
Pathway figure: Pathway-targets analysis
